LRFN2
Type: protein
Organism: Homo sapiens
Identifier: Q9ULH4
Protein name: Leucine-rich repeat and fibronectin type-III domain-containing protein 2

Curated causal relations that act on it:
1. DLG4 (MAGUK scaffold protein DLG4) up-regulates the activity of LRFN2 by binding.
  Evidence (PMID 21736948; Homo sapiens, neuron): SALMs 1-3 contain a C-terminal PDZ-binding motif, which interacts with PSD-95, an abundant postsynaptic scaffolding protein, whereas SALM4 and SALM5 lack PDZ binding. Interactions between SALMs 1–3 and PSD-95 family proteinscould serve a number of functions. SALM1 and SALM2, which lack the ability to interact with a presynaptic ligand and thus cannot be directly targeted to sites of early synaptic adhesion, may require PSD-95 binding for their localization to early synapses.